Paper: PMC3678708
Pathway figure: Synthesis of aryl azide model probe 14
